Cytochrome c iso-1 (CYC1, YJR048W, UniProt P00044)

Organism: Saccharomyces cerevisiae S288C
Location: Mitochondrion intermembrane space
General function: Involved in iron ion binding
Specific function: Electron carrier protein. The oxidized form of the cytochrome c heme group can accept an electron from the heme group of the cytochrome c1 subunit of cytochrome reductase. Cytochrome c then transfers this electron to the cytochrome oxidase complex, the final protein carrier in the mitochondrial electron-transport chain

Pathways
Sulfur metabolism (PW002483); Sulfur metabolism (ec00920)

Reactions
Thiosulfate => Sulfate

Metabolites
Sulfate; Pyruvic acid; L-Lactic acid; D-Lactic acid; Thiosulfate; Ubiquinone-6; hydron; Hydrogen peroxide; water; oxygen; Ubiquinol-6

Gene Ontology
Function: metal ion binding; transition metal ion binding; iron ion binding; heme binding; electron carrier activity; binding; ion binding; cation binding

References
PMID 222467, PMID 6273415, PMID 2158927, PMID 7975898, PMID 8641269, PMID 5771953, PMID 3009831, PMID 4348687, PMID 2822698, PMID 10791961, PMID 14562106, PMID 2832611, PMID 2166169, PMID 11880631, PMID 8901521, PMID 9220987